Ortholog: SMC5-SMC6 complex localization factor protein 2
KEGG ortholog K26127
Symbol: SLF2

[Pathways]
Homologous recombination (map03440)

[Genes in model organisms]
Homo sapiens (human): SLF2
Rattus norvegicus (rat): Slf2
